ORAI1 (Homo sapiens): relations recorded in NCI Pathway Interaction Database
The pairs below are inferred automatically from reactions and complexes. Any citations are for those, not for the pair itself.

ORAI1 catalyses a step that follows the step catalysed by AGT [PMID 1883394, 8125934, 9846481, 10677043, 11287959, 11355880 and 11 more]; PTP4A3 [PMID 1883394, 8125934, 9846481, 10677043, 11287959, 11355880 and 11 more].